Possible Homo sapiens genes, matched automatically to the figure's text: GRB2, PTEN, IRS1, IRS2, PDK1, BAD, TSC2, TSC1, FOXO1, GSK3B

Caption: Binding of IGF-IR to its primary ligand, IGF-I, causes the phosphorylation of tyrosine residues present in the intracellular portion of its β subunit. Once phosphorylated, Y950 provides a docking site for its substrates IRS-1-4 and SHC proteins. Upon substrate binding, downstream signaling is activated through the IRS-1/PI3K/AKT/mTOR or SHC/RAS/MAPK pathway, leading to proliferative and anti-apoptotic effects, which culminate to oncogenesis and tumor cell survival.
Paper: Type I insulin-like growth factor receptor signaling in hematological malignancies. Deeksha Vishwamitra, et al. Oncotarget. 2017 Jan 3;8(1):1814-1844. PMC5352101, F3
Pathway figure: Type I insulin-like growth factor receptor signaling in hematological malignancies
